3-[(3aS,4S,7aS)-7a-Methyl-1,5-dioxo-octahydro-1H-inden-4-yl]propanoate (cpd21432) in ModelSEED biochemistry

formula C13H17O4, charge -1, mass 238.0; SMILES C[C@]12CCC(=O)[C@@H](CCC(=O)[O-])[C@@H]1CCC2=O; InChIKey PCCFNLPWOFTZPJ-RVBZMBCESA-M

Synonyms: 3-[(3aS,4S,7aS)-7a-methyl-1,5-dioxo-octahydroinden-4-yl]propanoate; 3aalpha-H-4alpha(3'-propanoate)-7abeta-methylhexahydro-1,5-indane-dione; 9,17-Dioxo-1,2,3,4,10,19-hexanorandrostan-5-oic acid; 9,17-dioxo-1,2,3,4,10,19-hexanorandrostan-5-oate; 9,17-dioxo-1,2,3,4,10,19-hexanorandrostan-5-oate(1-); 9,17-dioxo-1,2,3,4,10,19-hexanorandrostan-5-oic acid; DOHNAA; HIP

KEGG C20199; MetaCyc CPD-13711; ChEBI 63692

Formed in:
- H2O + 3-Hydroxy-5,9,17-trioxo-4,5:9,10-disecoandrosta-1(10),2-dien-4-oate => H+ + 3-[(3aS,4S,7aS)-7a-Methyl-1,5-dioxo-octahydro-1H-inden-4-yl]propanoate + (2Z,4Z)-2-Hydroxyhexa-2,4-dienoate (rxn16721, EC 3.7.1.17)
- H2O + 3-Hydroxy-5,9,17-trioxo-4,5:9,10-disecoandrosta-1(10),2-dien-4-oate => H+ + 2-Hydroxy-cis-hex-2,4-dienoate + 3-[(3aS,4S,7aS)-7a-Methyl-1,5-dioxo-octahydro-1H-inden-4-yl]propanoate (rxn50047)
- 2,5-seco-3,4-dinorandrost-1,5,17-trione => 3-[(3aS,4S,7aS)-7a-Methyl-1,5-dioxo-octahydro-1H-inden-4-yl]propanoate (rxn59454)
Consumed in:
- ATP + CoA + 3-[(3aS,4S,7aS)-7a-Methyl-1,5-dioxo-octahydro-1H-inden-4-yl]propanoate <=> PPi + AMP + 3-[(3aS,4S,7aS)-7a-methyl-1,5-dioxo-octahydro-1H-inden-4-yl]propanoyl-CoA (rxn23149, EC 6.2.1.3, 6.2.1.41)